Possible Homo sapiens genes, matched automatically to the figure's text: B2M, CD47, SIRPA, LRP1, LILRB1, TLR8, TLR7, CGAS, TLR9, IRF3

Caption: Following phagocytosis, degradation of tumour cells occur within phagolysosomes, which results in the recognition of tumour-derived DAMPs such as nuclear DNA (nDNA) and single stranded RNA (ssRNA) by TLRs, leading to subsequent activation of NFκB pathway. Alternatively, nucleic acids such as mitochondrial DNAs can escape from the phagosomes through a yet to be discovered mechanism into the cytosol, where they are detected by the cytosolic DNA sensor cGAS. cGAS then convert ATP and GTP into cGMP, which binds with STING to phosphorylate IRF3 and NFκB. This enables them to be translocated into the nucleus, where they act as transcription factors to promote the transcription of inflammatory cytokine genes such as type I IFNs and TNFα.
Paper: Phagocytosis checkpoints as new targets for cancer immunotherapy. Mingye Feng, et al. Nat Rev Cancer. ;19(10):568-586. PMC7002027, F2
Pathway figure: Phagocytosis checkpoints as new targets for cancer immunotherapy
